EC 3.4.11.18: methionyl aminopeptidase (BRENDA) (part 8 of 13)
Reaction: release of N-terminal amino acids, preferentially methionine, from peptides and arylamides
KM in Escherichia coli: 1.95 mM for Met-Gly-Met-Met (pH 7.5, 30°C, Fe(II)-substituted enzyme) [D'Souza 1999]; 3.16 mM for Met-Gly-Met-Met (pH 7.5, 30°C, Co(II)-substituted enzyme) [D'Souza 1999]; 0.86 mM for Met-S-Gly-Phe (pH 7.0, Co2+-substituted enzyme) [Li 2003]; 1.24 mM for Met-7-amido-4-methylcoumarin (pH 7.0, Ni2+-substituted enzyme) [Li 2003]; 2.01 mM for Met-S-Gly-Phe (pH 7.0, Zn2+-substituted enzyme) [Li 2003]; 3.89 mM for Met-S-Gly-Phe (pH 7.0, Mn2+-substituted enzyme) [Li 2003]; 4.32 mM for Met-7-amido-4-methylcoumarin (pH 7.0, Co2+-substituted enzyme) [Li 2003]; 6.27 mM for Met-7-amido-4-methylcoumarin (pH 7.0, Mn2+-substituted enzyme) [Li 2003]; 0.2144 mM for Met-Gly-Met-Met (wild-type enzyme) [Chiu 1999]; 0.457 mM for Met-Gly-Met-Met (mutant enzyme C70S) [Chiu 1999]; 0.6559 mM for Met-Gly-Met-Met (mutant enzyme W221L) [Chiu 1999]; 0.06 mM for Met-Pro-4-nitroanilide (wild-type enzyme, Co(II) loaded, pH 7.5) [Copik 2003]; 0.09 mM for Met-Pro-4-nitroanilide (wild-type enzyme, Fe(II) loaded, pH 7.5) [Copik 2003]; 0.12 mM for Met-Pro-4-nitroanilide (mutant enzyme H178A, Co(II) loaded, pH 7.5) [Copik 2003]; 0.13 mM for Met-Pro-4-nitroanilide (mutant enzyme H178A, Fe(II) loaded, pH 7.5) [Copik 2003]; 2 mM for Met-Gly-Met-Met (wild-type enzyme and mutant enzyme H178A, Fe(II) loaded, pH 7.5) [Copik 2003]; 3.2 mM for Met-Gly-Met-Met (wild-type enzyme and mutant enzyme H178A, Co(II) loaded, pH 7.5) [Copik 2003]; 0.14 mM for L-Leu-PSI[C(O)S]Gly-L-Phe (mutant C70S, pH 7.0, 22°C) [Li 2004b]; 0.24 mM for L-Phe-PSI[C(O)S]Gly-L-Phe (mutant C70S, pH 7.0, 22°C) [Li 2004b]; 0.35 mM for L-Leu-PSI[C(O)S]Gly-L-Phe (mutant C70A, pH 7.0, 22°C) [Li 2004b]; 0.35 mM for L-Met-PSI[C(O)S]Gly-L-Phe (wild-type, pH 7.0, 22°C) [Li 2004b]; 0.68 mM for L-Met-PSI[C(O)S]Gly-L-Phe (mutant C70S, pH 7.0, 22°C) [Li 2004b]; 3 mM for L-Met-p-nitroanilide (in 25 mM HEPES buffer at 30°C (pH 7.5) with 150 mM KCl) [Mitra 2006]; 18.3 mM for Met-Gly-Met-Met (in 25 mM HEPES buffer at 30°C (pH 7.5) with 150 mM KCl) [Mitra 2006]; 0.18 mM for Met-Pro-p-nitroanilide (in 40 mM HEPES, pH 8.0, and 100 mM NaCl, at 23°C) [Hu 2007b]; 0.05 mM for Met-Ala-Met-Lys-Ser (at 30°C) [Frottin 2006]; 0.9 mM for Met-Gly-Met-Met (at 30°C) [Frottin 2006]; 1.3 mM for L-Met-Gly-L-Met-L-Met (wild type enzyme, in 25 mM HEPES buffer (pH 7.5) containing 150 mM KCl, in the presence of 3 equivalents of Mn2+) [Watterson 2008]; 1.5 mM for L-Met-Gly-L-Met-L-Met (mutant enzyme H79A, in 25 mM HEPES buffer (pH 7.5) containing 150 mM KCl, in the presence of 3 equivalents of Co2+) [Watterson 2008]
KM in Escherichia coli: 1.8 mM for L-Met-Gly-L-Met-L-Met (mutant enzyme H79A, in 25 mM HEPES buffer (pH 7.5) containing 150 mM KCl, in the presence of 3 equivalents of Co2+) [Watterson 2008]; 3.2 mM for L-Met-Gly-L-Met-L-Met (wild type enzyme, in 25 mM HEPES buffer (pH 7.5) containing 150 mM KCl, in the presence of 3 equivalents of Co2+) [Watterson 2008]; 1 mM for L-Met-L-Ser-L-Ser-L-His-L-Arg-L-Trp-L-Asp-L-Trp (mutant enzyme H63A, in 25 mM HEPES buffer, pH 7.5, and 150 mM KCl, at 30°C) [Mitra 2009a]; 1 mM for L-Met-L-Ser-L-Ser-L-His-L-Arg-L-Trp-L-Asp-L-Trp (wild type enzyme, in 25 mM HEPES buffer, pH 7.5, and 150 mM KCl, at 30°C) [Mitra 2009a]; 3 mM for L-Met-Gly-L-Met-L-Met (wild type enzyme, in 25 mM HEPES buffer, pH 7.5, and 150 mM KCl, at 30°C) [Mitra 2009a]; 3.1 mM for L-Met-Gly-L-Met-L-Met (mutant enzyme H63A, in 25 mM HEPES buffer, pH 7.5, and 150 mM KCl, at 30°C) [Mitra 2009a]; 12 mM for L-Met-L-Ala-L-Ser (wild type enzyme, in 25 mM HEPES buffer, pH 7.5, and 150 mM KCl, at 30°C) [Mitra 2009a]; 15 mM for L-Met-L-Ala-L-Ser (mutant enzyme H63A, in 25 mM HEPES buffer, pH 7.5, and 150 mM KCl, at 30°C) [Mitra 2009a]; 0.6 mM for L-Met-Gly-L-Met-L-Met (mutant enzyme D97N, Co2+-loaded, in 25 mM HEPES buffer, at 30°C and pH 7.5) [Mitra 2008]; 1.1 mM for L-Met-Gly-L-Met-L-Met (mutant enzyme D97A, Co2+-loaded, in 25 mM HEPES buffer, at 30°C and pH 7.5) [Mitra 2008]; 1.8 mM for L-Met-Gly-L-Met-L-Met (mutant enzyme D97E, Co2+-loaded, in 25 mM HEPES buffer, at 30°C and pH 7.5) [Mitra 2008]; 3 mM for L-Met-Gly-L-Met-L-Met (wild type enzyme, Co2+-loaded, in 25 mM HEPES buffer, at 30°C and pH 7.5) [Mitra 2008]; 1.2 mM for Met-Gly-Met-Met (Mn2+-activated enzyme, pH 7.5, 21°C) [Shapiro 2011]
kcat in Escherichia coli: 0.00164 s-1 for Met-7-amido-4-methylcoumarin (pH 7.0, Ni2+-substituted enzyme) [Li 2003]; 0.0059 s-1 for Met-7-amido-4-methylcoumarin (pH 7.0, Mn2+-substituted enzyme) [Li 2003]; 0.0114 s-1 for Met-7-amido-4-methylcoumarin (pH 7.0, Co2+-substituted enzyme) [Li 2003]; 11.1 s-1 for Met-S-Gly-Phe (pH 7.0, Zn2+-substituted enzyme) [Li 2003]; 20.2 s-1 for Met-S-Gly-Phe (pH 7.0, Co2+-substituted enzyme) [Li 2003]; 42.5 s-1 for Met-S-Gly-Phe (pH 7.0, Mn2+-substituted enzyme) [Li 2003]; 0.67 s-1 for Met-Gly-Met-Met (mutant enzyme W221L) [Chiu 1999]; 0.78 s-1 for Met-Gly-Met-Met (mutant enzyme C70S) [Chiu 1999]; 1.16 s-1 for Met-Gly-Met-Met (wild-type enzyme) [Chiu 1999]; 0.002 s-1 for Met-Pro-p-nitroanilide (mutant enzyme H178A, Co(II) loaded, pH 7.5) [Copik 2003]; 0.01 s-1 for Met-Pro-p-nitroanilide (mutant enzyme H178A, Fe(II) loaded, pH 7.5) [Copik 2003]; 0.54 s-1 for Met-Gly-Met-Met (mutant enzyme H178A, Co(II) loaded, pH 7.5) [Copik 2003]; 0.56 s-1 for Met-Gly-Met-Met (mutant enzyme H178A, Fe(II) loaded, pH 7.5) [Copik 2003]; 0.59 s-1 for Met-Pro-p-nitroanilide (wild-type enzyme, Co(II) loaded, pH 7.5) [Copik 2003]; 1.4 s-1 for Met-Pro-p-nitroanilide (wild-type enzyme, Fe(II) loaded, pH 7.5) [Copik 2003]; 28 s-1 for Met-Gly-Met-Met (wild-type enzyme, Fe(II) loaded, pH 7.5) [Copik 2003]; 39 s-1 for Met-Gly-Met-Met (wild-type enzyme, Co(II) loaded, pH 7.5) [Copik 2003]; 3.3 s-1 for L-Phe-PSI[C(O)S]Gly-L-Phe (mutant C70S, pH 7.0, 22°C) [Li 2004b]; 4.04 s-1 for L-Leu-PSI[C(O)S]Gly-L-Phe (mutant C70S, pH 7.0, 22°C) [Li 2004b]; 4.55 s-1 for L-Phe-PSI[C(O)S]Gly-L-Phe (mutant C70S, pH 7.0, 22°C) [Li 2004b]; 20.8 s-1 for L-Leu-PSI[C(O)S]Gly-L-Phe (mutant C70A, pH 7.0, 22°C) [Li 2004b]; 22.5 s-1 for L-Met-PSI[C(O)S]Gly-L-Phe (wild-type, pH 7.0, 22°C) [Li 2004b]; 30.8 s-1 for L-Met-PSI[C(O)S]Gly-L-Phe (mutant C70S, pH 7.0, 22°C) [Li 2004b]; 0.006 s-1 for L-Met-p-nitroanilide (in 25 mM HEPES buffer at 30°C (pH 7.5) with 150 mM KCl) [Mitra 2006]; 18.3 s-1 for Met-Gly-Met-Met (in 25 mM HEPES buffer at 30°C (pH 7.5) with 150 mM KCl) [Mitra 2006]; 1.82 s-1 for Met-Pro-p-nitroanilide (in 40 mM HEPES, pH 8.0, and 100 mM NaCl, at 23°C) [Hu 2007b]; 3.9 s-1 for Met-Ala-Met-Lys-Ser (at 30°C) [Frottin 2006]; 38 s-1 for Met-Gly-Met-Met (at 30°C) [Frottin 2006]; 0.003 s-1 for L-Met-Gly-L-Met-L-Met (mutant enzyme H79A, in 25 mM HEPES buffer (pH 7.5) containing 150 mM KCl, in the presence of 3 equivalents of Co2+) [Watterson 2008]; 1.8 s-1 for L-Met-Gly-L-Met-L-Met (mutant enzyme H79A, in 25 mM HEPES buffer (pH 7.5) containing 150 mM KCl, in the presence of 3 equivalents of Co2+) [Watterson 2008]
kcat in Escherichia coli: 4.6 s-1 for L-Met-Gly-L-Met-L-Met (wild type enzyme, in 25 mM HEPES buffer (pH 7.5) containing 150 mM KCl, in the presence of 3 equivalents of Mn2+) [Watterson 2008]; 18.3 s-1 for L-Met-Gly-L-Met-L-Met (wild type enzyme, in 25 mM HEPES buffer (pH 7.5) containing 150 mM KCl, in the presence of 3 equivalents of Co2+) [Watterson 2008]; 3 s-1 for L-Met-L-Ala-L-Ser (mutant enzyme H63A, in 25 mM HEPES buffer, pH 7.5, and 150 mM KCl, at 30°C) [Mitra 2009a]; 4.8 s-1 for L-Met-Gly-L-Met-L-Met (mutant enzyme H63A, in 25 mM HEPES buffer, pH 7.5, and 150 mM KCl, at 30°C) [Mitra 2009a]; 11 s-1 for L-Met-L-Ala-L-Ser (wild type enzyme, in 25 mM HEPES buffer, pH 7.5, and 150 mM KCl, at 30°C) [Mitra 2009a]; 18.3 s-1 for L-Met-Gly-L-Met-L-Met (wild type enzyme, in 25 mM HEPES buffer, pH 7.5, and 150 mM KCl, at 30°C) [Mitra 2009a]; 70 s-1 for L-Met-L-Ser-L-Ser-L-His-L-Arg-L-Trp-L-Asp-L-Trp (mutant enzyme H63A, in 25 mM HEPES buffer, pH 7.5, and 150 mM KCl, at 30°C) [Mitra 2009a]; 84 s-1 for L-Met-L-Ser-L-Ser-L-His-L-Arg-L-Trp-L-Asp-L-Trp (wild type enzyme, in 25 mM HEPES buffer, pH 7.5, and 150 mM KCl, at 30°C) [Mitra 2009a]; 0.001 s-1 for L-Met-Gly-L-Met-L-Met (mutant enzyme D97N, Co2+-loaded, in 25 mM HEPES buffer, at 30°C and pH 7.5) [Mitra 2008]; 0.002 s-1 for L-Met-Gly-L-Met-L-Met (mutant enzyme D97E, Co2+-loaded, in 25 mM HEPES buffer, at 30°C and pH 7.5) [Mitra 2008]; 0.003 s-1 for L-Met-Gly-L-Met-L-Met (mutant enzyme D97A, Co2+-loaded, in 25 mM HEPES buffer, at 30°C and pH 7.5) [Mitra 2008]; 18.3 s-1 for L-Met-Gly-L-Met-L-Met (wild type enzyme, Co2+-loaded, in 25 mM HEPES buffer, at 30°C and pH 7.5) [Mitra 2008]
kcat/KM in Escherichia coli: 0.38 mM-1 s-1 for MVEIEIY (pH 7.4, temperature not specified in the publication) [Xiao 2010]; 1.5 mM-1 s-1 for MTEIEIY (pH 7.4, temperature not specified in the publication) [Xiao 2010]; 3 mM-1 s-1 for MPEIEIY (pH 7.4, temperature not specified in the publication) [Xiao 2010]; 4.1 mM-1 s-1 for MGEIEIY (pH 7.4, temperature not specified in the publication) [Xiao 2010]; 13.5 mM-1 s-1 for MAGIEIY (pH 7.4, temperature not specified in the publication) [Xiao 2010]; 14 mM-1 s-1 for MAEIEIY (pH 7.4, temperature not specified in the publication) [Xiao 2010]; 14.5 mM-1 s-1 for MAHIEIY (pH 7.4, temperature not specified in the publication) [Xiao 2010]; 18.9 mM-1 s-1 for MARIEIY (pH 7.4, temperature not specified in the publication) [Xiao 2010]; 28 mM-1 s-1 for MSDFIGY (pH 7.4, temperature not specified in the publication) [Xiao 2010]
Specific activity in Escherichia coli: a simple assay based upon HPLC [Bazan 1994]
Function in Escherichia coli: physiological function (methionine aminopeptidase plays an essential role for cell survival) [Chai 2009b]; physiological function (MetAP plays a critical role in protein maturation by catalyzing the removal of the N-terminal initiator methionine from nascent proteins) [Chai 2010]; physiological function (MetAP is a ubiquitous enzyme required for cell survival and an attractive target for antibacterial and anticancer drug development. MetAP is involved in protein maturation by catalyzing the hydrolytic excision of the N-terminal methionine from nascent proteins) [Chai 2009c]
Variants in Escherichia coli: C59S (108% of the activity compared to wild-type enzyme) [Chiu 1999]; C70S (54% of the activity compared to wild-type enzyme) [Chiu 1999]; D108A (2% of the activity compared to the wild-type enzyme, cobalt content is 6% of that of the wild-type enzyme) [Chiu 1999]; D97A (4% of the activity compared to the wild-type enzyme, cobalt content is not detectable) [Chiu 1999]; E204V (5% of the activity compared to the wild-type enzyme, cobalt content is not detectable) [Chiu 1999]; E235V (3% of the activity compared to the wild-type enzyme, cobalt content is 3% of that of the wild-type enzyme) [Chiu 1999]; F177L (123% of the activity compared to wild-type enzyme) [Chiu 1999]; H171L (6% of the activity compared to the wild-type enzyme, cobalt content is 6% of that of the wild-type enzyme) [Chiu 1999]; W221L (27% of the activity compared to wild-type enzyme) [Chiu 1999]; Y62F (110% of the activity compared to wild-type enzyme) [Chiu 1999]; Y65F (98% of the activity compared to wild-type enzyme) [Chiu 1999]; H178A (the mutant enzyme binds only one equivalent of Co(II) or Fe(II) tightly with affinities that are identical to the wild-type. The turnover-number for Co(II) loaded H178A decreases 70fold towards Met-Gly-Met-Met ans 290fold towards Met-Pro-p-nitroanilide. The KM-value for Met-Gly-Met-Met remains unaffected, while that for Met-Pro-p-nitroanilide increases approximately 2fold for Co(II) - and Fe(II)-loaded H178A. The ratio of turnover-number to Km-value for both Co(II)- and Fe(II)-loaded H178A towards both substrates ranges from 50fold to 580fold reduction) [Copik 2003]; Y168A (increase in initiator methionine removal with valine in penultimate position of substrate) [Liu 2004]; C59A (hydrolysis of Met-Ala-Ser similar to wild-type) [Li 2004b]; C70A (hydrolysis of Met-Ala-Ser similar to wild-type, relaxed specificity) [Li 2004b]; C70S (relaxed specificity by opening of S1 pocket) [Li 2004b]; F177A (reduction of kcat- and of KM-value for Met-PSI[C(O)S]Gly-Phe) [Li 2004b]; H79A (reduction of kcat- and of KM-value for Met-PSI[C(O)S]Gly-Phe) [Li 2004b]; W221A (no hydrolysis of Met-PSI[C(O)S]Gly-Phe) [Li 2004b]; Y62A (hydrolysis of Met-Ala-Ser similar to wild-type) [Li 2004b]; Y65A (no hydrolysis of Met-PSI[C(O)S]Gly-Phe) [Li 2004b]; M206G/Q233G (removes L-Met from bulky or acidic penultimate residues) [Liao 2004]; M206T (removes L-Met from bulky or acidic penultimate residues) [Liao 2004]; M206T/Q233G (removes L-Met from bulky or acidic penultimate residues) [Liao 2004]
Variants in Escherichia coli: M206T/Q233T (removes L-Met from bulky or acidic penultimate residues) [Liao 2004]; M206V/Q233T (removes L-Met from bulky or acidic penultimate residues) [Liao 2004]; Q233G (removes L-Met from bulky or acidic penultimate residues) [Liao 2004]; Y1268G (removes L-Met from bulky or acidic penultimate residues) [Liao 2004]; H79A (Co2+-loaded H79A exhibits an overall of more than 7000fold decrease in specific activity, the almost complete loss of activity is primarily due to a more than 6000fold decrease in kcat, the Km value obtained for Co2+-loaded H79A is approximately half the value observed for wild type MetAP-I, specific activity of Mn2+-loaded H79A decreases by about 2.6fold while kcat decreases by about 3.5fold, the observed Km value for Mn2+ loaded H79A is about 1.4fold larger than that observed for wild type enzyme) [Watterson 2008]; H63A (the mutation does not affect the ability of the enzyme to bind divalent metal ions but affects the hydrolysis of small peptide substrates whereas large peptides can overcome the observed loss in binding energy by additional hydrophilic and hydrophobic interactions) [Mitra 2009a]; D97A (the mutation causes an about 9000fold decrease in kcat and a 6100fold decreased catalytic efficiency (kcat/Km) for the Co(II)-loaded enzyme towards L-Met-Gly-L-Met-L-Met as compared to the wild type enzyme, the mutation effectively removes the ability of the enzyme to form a dinuclear site, providing a MetAP enzyme that retains catalytic activity, albeit at extremely low levels) [Mitra 2008]; D97E (the mutation causes an about 9000fold decrease in kcat and a 2000fold decreased catalytic efficiency (kcat/Km) for the Co(II)-loaded enzyme towards L-Met-Gly-L-Met-L-Met as compared to the wild type enzyme) [Mitra 2008]; D97N (the mutation causes an about 9000fold decrease in kcat and a 3000fold decreased catalytic efficiency (kcat/Km) for the Co(II)-loaded enzyme towards L-Met-Gly-L-Met-L-Met as compared to the wild type enzyme) [Mitra 2008]
Subunits in Escherichia coli: monomer 1 * 29333, calculation from nucleotide sequence, gel filtration data [Ben-Bassat 1987]; x * 29633, apoenzyme, MALDI-TOF [D'Souza 1999]; x * 39600, calculated, x * 41000, SDS-PAGE [Zheng 2005]
Molecular weight in Escherichia coli: sequence and structure comparison suggest that methionine aminopeptidase, prolidase, aminopeptidase P, and creatinase share a common fold [Bazan 1994]; 29330 calculation from nucleotide sequence, gel filtration data [Ben-Bassat 1987]; 29333 1 * 29333, calculation from nucleotide sequence, gel filtration data [Ben-Bassat 1987]; two-cobalt-dependent MetAP families, presently composed of the prokaryote and yeast sequence (and represented by the Escherichia coli structure) (type I), and by human MetAP, the yeast open reading frame, and the partial prokaryotic sequence (type II) [Arfin 1995]; 29633 Da (x * 29633, apoenzyme, MALDI-TOF) [D'Souza 1999]; 39600 Da (x * 39600, calculated, x * 41000, SDS-PAGE) [Zheng 2005]; 41000 Da (x * 39600, calculated, x * 41000, SDS-PAGE) [Zheng 2005]; 29630 Da (SDS-PAGE) [Mitra 2009a]; 29630 Da (purified enzyme, SDS-PAGE) [Mitra 2008]
pH optimum in Escherichia coli: 7.5 (reaction with Met-Gly-Met-Met) [Klein 2003]
pH range in Escherichia coli: 6.5-8 (pH 6.5: about 30% of maximal activity, pH 8.0: about 25% of maximal activity) [Klein 2003]
Thermal stability in Escherichia coli: 100 °C (2 min, complete loss of activity) [Larrabee 1999]
Crystal structure in Escherichia coli: X-ray structure at 2.4 A resolution [Roderick 1993]; hanging drop vapour diffusion method with 13-18% PEG 20000, 0.1M Mes (pH 6.5), and 2 mM MnCl2 or 1.2 mM CoCl2 [Huang 2006]; Mn(II)-form of enzyme, in complex with inhibitor 5-(2-chlorophenyl)-2-furoic acid [Ye 2004]; in complex with thiabendazole [Schiffmann 2006]; mono- and dimetalated enzyme in complex with transition state analog norleucine phosphonate [Ye 2006]; in complex with inhibitors, hanging drop vapour diffusion method, with 10-15% PEG20000, 0.1 M MES pH 6.5 and 2 mM MnCl2, or 33% PEG 3350, 0.1 M Bis-Tris pH 6.5, 0.2 M NH4OAc and 1.2 mM CoCl2 [Xie 2006]; hanging drop vapour diffusion method, in complex with inhibitors, with 10-15% PEG 20000, 0.1 M MES (pH 6.5) and 0.2 mM MnCl2 [Ma 2007]; in complex with inhibitor, hanging drop vapour diffusion method with 10-15% PEG 20 000, 0.1 M MES (pH 6.5) and 0.2 mM or 0.8 mM MnCl2 [Huang 2007]; in complex with inhibitor 4-(3-ethylthiophen-2-yl)benzene-1,2-diol, hanging drop vapour diffusion method, using 100 mM MES, pH 6.5, 2 mM MnCl2, and 17% PEG 20000 [Wang 2008b]; in complex with inhibitor N-2-[(3,5-difluorophenyl)acetyl]-N-[(3S,7R)-1-methyl-2-oxo-7-phenyl-2,3,4,7-tetrahydro-1H-azepin-3-yl]-L-alaninamide [Rose 2015]
Cloning in Escherichia coli: expressed in Saccharomyces cerevisiae strain S228C (ATCC 201388) [Upadhya 2006]; expressed in Escherichia coli strain BL21(DE3)pLysS [Qiu 2007]; expressed in Escherichia coli from plasmid pXL1071 [Frottin 2006]; expressed in Escherichia coli strain DH5alpha Escherichia coli [Zalucki 2007]; mutant H63A is expressed in Escherichia coli BL21 Star(DE3) cells [Mitra 2009a]; mutant enzymes are expressed in Escherichia coli BL21 Star(DE3) cells [Mitra 2008]; expressed in Escherichia coli AS19 and BL21(DE3) cells [Chai 2008]; expressed in Escherichia coli BL21(DE3) cells [Wang 2008b]; overexpression in Escherichia coli strain BL21(DE3) [Chai 2010]; expressed in Escherichia coli [Altmeyer 2010]; expressed in Escherichia coli BL21(DE3) [Shapiro 2011]
Purification in Escherichia coli: ammonium sulfate precipitation, Superose-6 column chromatography, and Q-Sepharose column chromatography [Frottin 2006]; GSTrap HP column chromatography [Chai 2008]; from an overproducing strain [Xiao 2010]; ion exchange chromatography (Q-Sepharose), hydrophobic interaction chromatography (Phenyl Sepharose), gel filtration (Sephacryl S-200) [Shapiro 2011]
Application in Escherichia coli: medicine (the modification of the active site residue His79 by the inhibitors fumagillin and ovalicin may prevent the action of the enzyme on proteins or peptides involved in angiogenesis. These compounds may be effective pharmacological agents against pathogenic and resistant forms of Escherichia coli and other microorganisms) [Lowther 1998]; drug development (MetAP is a promising target for developing broad spectrum antibacterial agents) [Chai 2009b]
Names used in Escherichia coli: eMet-AP [Liu 2004]; MetAP [Huang 2006, Xie 2006, Timmer 2007, Hu 2007b, Ma 2007, Leopoldini 2007, Huang 2007, Wang 2009, Chai 2008, Wang 2008b, Chai 2009b, Chai 2010, Chai 2009c]; methionine aminopeptidase [Huang 2006, Xie 2006, Timmer 2007, Hu 2007b, Ma 2007, Leopoldini 2007, Vedantham 2008a, Vedantham 2008b, Huang 2007, Frottin 2006, Evdokimov 2007, Watterson 2008, Mitra 2009a, Wang 2009, Chai 2008, Wang 2008b, Chai 2009b, Chai 2010, Chai 2009c, Altmeyer 2010, Shapiro 2011]; YpdF [Zheng 2005]; MetAP-I [Mitra 2006, Watterson 2008, Mitra 2009a, Mitra 2008, Mitra 2009b]; MetAP2 [Upadhya 2006]; methionine amino peptidase type 2 [Upadhya 2006]; MetAP1 [Qiu 2007, Vedantham 2008a, Vedantham 2008b]; type I methionine aminopeptidase [Qiu 2007, Fang 2006, Mitra 2008]; type I MetAP [Fang 2006, Mitra 2008]; MAP [Evdokimov 2007, Larrabee 2008, Rose 2015]; CoCoEcMetAP (dicobalt form of the methionine aminopeptidase from Escherichia coli) [Larrabee 2008]; methionine aminopeptidase type-2 [Larrabee 2008]; methionine aminopeptidase type I [Mitra 2009b]; MetAP belongs to the dinuclear metallohydrolases [Chai 2009c]; methionine aminopeptidase 1 [Xiao 2010]
Organism in Escherichia coli: K-12 CM89 [Ben-Bassat 1987]; K-12 (strain MG1655) [Zalucki 2007]
Specific activity (µmol/min/mg) in Escherichia coli: 11.3 [Ben-Bassat 1987]
Ki (mM) in Escherichia coli: 0.0004 thiabendazole pH 7.5, 37°C [Schiffmann 2006]

References:
[Bazan 1994] Bazan, J.F.; Weaver, L.H.; Roderick, S.L.; Huber, R.; Matthews, B.W. Sequence and structure comparison suggests that methionine aminopeptidase, prolidase, aminopeptidase P, and creatinase share a common fold (1994), Proc. Natl. Acad. Sci. USA, 91, 2473-2477.
[Ben-Bassat 1987] Ben-Bassat, A.; Bauer, K.; Chang, S.Y.; Myambo, K.; Boosman, A.; Chang, S. Processing of the initiation methionine from proteins: properties of the Escherichia coli methionine aminopeptidase and its gene structure (1987), J. Bacteriol., 169, 751-757.
[Arfin 1995] Arfin, S.M.; Kendall, R.L.; Hall, L.; Weaver, L.H.; Stewart, A.E.; Matthews, B.W.; Bradshaw, R.A. Eukaryotic methionyl aminopeptidases: two classes of cobalt-dependent enzymes (1995), Proc. Natl. Acad. Sci. USA, 92, 7714-7718.
[Roderick 1993] Roderick, S.L.; Matthews, B.W. Structure of the cobalt-dependent methionine aminopeptidase from Escherichia coli: a new type of proteolytic enzyme (1993), Biochemistry, 32, 3907-3912.
[D'Souza 1999] D'Souza, V.M.; Holz, R.C. The Methionyl aminopeptidase from Escherichia coli can function as an iron(II) enzyme (1999), Biochemistry, 38, 11079-11085.
[Larrabee 1999] Larrabee, J.A.; Thamrong-Nawasawat, T.; Yee Mon, S. High-pressure liquid chromatographic method for the assay of methionine aminopeptidase activity: application to the study of enzymic inactivation (1999), Anal. Biochem., 269, 194-198.
[Lowther 1998] Lowther, W.T.; McMillen, D.A.; Orville, A.M.; Matthews, B.W. The anti-angiogenic agent fumagillin covalently modifies a conserved active-site histidine in the Escherichia coli methionine aminopeptidase (1998), Proc. Natl. Acad. Sci. USA, 95, 12153-12157.
[Li 2003] Li, J.Y.; Chen, L.L.; Cui, Y.M.; Luo, Q.L.; Li, J.; Nan, F.J.; Ye, Q.Z. Specificity for inhibitors of metal-substituted methionine aminopeptidase (2003), Biochem. Biophys. Res. Commun., 307, 172-179.
[Klein 2003] Klein, C.D.; Schiffmann, R.; Folkers, G.; Piana, S.; Rothlisberger, U. Protonation states of methionine aminopeptidase and their relevance for inhibitor binding and catalytic activity (2003), J. Biol. Chem., 278, 47862-47867.
[Chiu 1999] Chiu, C.H.; Lee, C.Z.; Lin, K.S.; Tam, M.F.; Lin, L.Y. Amino acid residues involved in the functional integrity of Escherichia coli methionine aminopeptidase (1999), J. Bacteriol., 181, 4686-4689.
[Copik 2003] Copik, A.J.; Swierczek, S.I.; Lowther, W.T.; D'Souza, V.M.; Matthews, B.W.; Holz, R.C. Kinetic and spectroscopic characterization of the H178A methionyl aminopeptidase from Escherichia coli (2003), Biochemistry, 42, 6283-6292.
[Liu 2004] Liu, L.F.; Hsieh, C.H.; Liu, P.F.; Tsai, S.P.; Tam, M.F. Escherichia coli methionine aminopeptidase with Tyr168 to alanine substitution can improve the N-terminal processing of recombinant proteins with valine at the penultimate position (2004), Anal. Biochem., 329, 345-347.
[Huang 2006] Huang, M.; Xie, S.X.; Ma, Z.Q.; Hanzlik, R.P.; Ye, Q.Z. Metal mediated inhibition of methionine aminopeptidase by quinolinyl sulfonamides (2006), Biochem. Biophys. Res. Commun., 339, 506-513.
[Ye 2004] Ye, Q.Z.; Xie, S.X.; Huang, M.; Huang, W.J.; Lu, J.P.; Ma, Z.Q. Metalloform-selective inhibitors of escherichia coli methionine aminopeptidase and X-ray structure of a Mn(II)-form enzyme complexed with an inhibitor (2004), J. Am. Chem. Soc., 126, 13940-13941.
[Zheng 2005] Zheng, Y.; Roberts, R.J.; Kasif, S.; Guan, C. Characterization of two new aminopeptidases in Escherichia coli (2005), J. Bacteriol., 187, 3671-3677.
[Li 2004b] Li, J.Y.; Cui, Y.M.; Chen, L.L.; Gu, M.; Li, J.; Nan, F.J.; Ye, Q.Z. Mutations at the S1 sites of methionine aminopeptidases from Escherichia coli and Homo sapiens reveal the residues critical for substrate specificity (2004), J. Biol. Chem., 279, 21128-21134.
[Schiffmann 2006] Schiffmann, R.; Neugebauer, A.; Klein, C.D. Metal-mediated inhibition of Escherichia coli methionine aminopeptidase: structure-activity relationships and development of a novel scoring function for metal-ligand interactions (2006), J. Med. Chem., 49, 511-522.
[Ye 2006] Ye, Q.Z.; Xie, S.X.; Ma, Z.Q.; Huang, M.; Hanzlik, R.P. Structural basis of catalysis by monometalated methionine aminopeptidase (2006), Proc. Natl. Acad. Sci. USA, 103, 9470-9475.
[Liao 2004] Liao, Y.D.; Jeng, J.C.; Wang, C.F.; Wang, S.C.; Chang, S.T. Removal of N-terminal methionine from recombinant proteins by engineered E. coli methionine aminopeptidase (2004), Protein Sci., 13, 1802-1810.
[Xie 2006] Xie, S.X.; Huang, W.J.; Ma, Z.Q.; Huang, M.; Hanzlik, R.P.; Ye, Q.Z. Structural analysis of metalloform-selective inhibition of methionine aminopeptidase (2006), Acta Crystallogr. Sect. D, 62, 425-432.
[Mitra 2006] Mitra, S.; Dygas-Holz, A.M.; Jiracek, J.; Zertova, M.; Zakova, L.; Holz, R.C. A new colorimetric assay for methionyl aminopeptidases: examination of the binding of a new class of pseudopeptide analog inhibitors (2006), Anal. Biochem., 357, 43-49.
[Upadhya 2006] Upadhya, R.; Zhang, H.S.; Weiss, L.M. System for expression of microsporidian methionine amino peptidase type 2 (MetAP2) in the yeast Saccharomyces cerevisiae (2006), Antimicrob. Agents Chemother., 50, 3389-3395.
[Timmer 2007] Timmer, J.C.; Enoksson, M.; Wildfang, E.; Zhu, W.; Igarashi, Y.; Denault, J.B.; Ma, Y.; Dummitt, B.; Chang, Y.H.; Mast, A.E.; Eroshkin, A.; Smith, J.W.; Tao, W.A.; Salvesen, G.S. Profiling constitutive proteolytic events in vivo (2007), Biochem. J., 407, 41-48.
[Hu 2007b] Hu, X.V.; Chen, X.; Han, K.C.; Mildvan, A.S.; Liu, J.O. Kinetic and mutational studies of the number of interacting divalent cations required by bacterial and human methionine aminopeptidases (2007), Biochemistry, 46, 12833-12843.
[Ma 2007] Ma, Z.Q.; Xie, S.X.; Huang, Q.Q.; Nan, F.J.; Hurley, T.D.; Ye, Q.Z. Structural analysis of inhibition of E. coli methionine aminopeptidase: implication of loop adaptability in selective inhibition of bacterial enzymes (2007), BMC Struct. Biol., 7, 84.
[Qiu 2007] Qiu, W.; Xu, J.; Li, J.; Li, J.; Nan, F. Activity-based protein profiling for type I methionine aminopeptidase by using photo-affinity trimodular probes (2007), Chembiochem, 8, 1351-1358.
[Leopoldini 2007] Leopoldini, M.; Russo, N.; Toscano, M. Which one among Zn(II), Co(II), Mn(II), and Fe(II) is the most efficient ion for the methionine aminopeptidase catalyzed reaction? (2007), J. Am. Chem. Soc., 129, 7776-7784.
[Fang 2006] Fang, J.; Dong, Y.; Lushington, G.H.; Ye, Q.; Georg, G.I. Support vector machines in HTS data mining: type I MetAPs inhibition study (2006), J. Biomol. Screen., 11, 138-144.
[Vedantham 2008a] Vedantham, P.; Guerra, J.M.; Schoenen, F.; Huang, M.; Gor, P.J.; Georg, G.I.; Wang, J.L.; Neuenswander, B.; Lushington, G.H.; Mitscher, L.A.; Ye, Q.Z.; Hanson, P.R. Ionic immobilization, diversification, and release: application to the generation of a library of methionine aminopeptidase inhibitors (2008), J. Comb. Chem., 10, 185-194.
[Vedantham 2008b] Vedantham, P.; Zhang, M.; Gor, P.J.; Huang, M.; Georg, G.I.; Lushington, G.H.; Mitscher, L.A.; Ye, Q.Z.; Hanson, P.R. Studies towards the synthesis of methionine aminopeptidase inhibitors: diversification utilizing a ROMP-derived coupling reagent (2008), J. Comb. Chem., 10, 195-203.
[Huang 2007] Huang, M.; Xie, S.X.; Ma, Z.Q.; Huang, Q.Q.; Nan, F.J.; Ye, Q.Z. Inhibition of monometalated methionine aminopeptidase: inhibitor discovery and crystallographic analysis (2007), J. Med. Chem., 50, 5735-5742.
[Frottin 2006] Frottin, F.; Martinez, A.; Peynot, P.; Mitra, S.; Holz, R.C.; Giglione, C.; Meinnel, T. The proteomics of N-terminal methionine cleavage (2006), Mol. Cell. Proteomics, 5, 2336-2349.
[Zalucki 2007] Zalucki, Y.M.; Power, P.M.; Jennings, M.P. Selection for efficient translation initiation biases codon usage at second amino acid position in secretory proteins (2007), Nucleic Acids Res., 35, 5748-5754.
[Evdokimov 2007] Evdokimov, A.G.; Pokross, M.; Walter, R.L.; Mekel, M.; Barnett, B.L.; Amburgey, J.; Seibel, W.L.; Soper, S.J.; Djung, J.F.; Fairweather, N.; Diven, C.; Rastogi, V.; Grinius, L.; Klanke, C.; Siehnel, R.; Twinem, T.; Andrews, R.; Curnow, A. Serendipitous discovery of novel bacterial methionine aminopeptidase inhibitors (2007), Proteins, 66, 538-546.
[Watterson 2008] Watterson, S.J.; Mitra, S.; Swierczek, S.I.; Bennett, B.; Holz, R.C. Kinetic and spectroscopic analysis of the catalytic role of H79 in the methionine aminopeptidase from Escherichia coli (2008), Biochemistry, 47, 11885-11893.
[Mitra 2009a] Mitra, S.; Bennett, B.; Holz, R.C. Mutation of H63 and its catalytic affect on the methionine aminopeptidase from Escherichia coli (2009), Biochim. Biophys. Acta, 1794, 137-143.
[Wang 2009] Wang, W.L.; Chai, S.C.; Ye, Q.Z. Synthesis and structure-function analysis of Fe(II)-form-selective antibacterial inhibitors of Escherichia coli methionine aminopeptidase (2009), Bioorg. Med. Chem. Lett., 19, 1080-1083.
[Mitra 2008] Mitra, S.; Job, K.M.; Meng, L.; Bennett, B.; Holz, R.C. Analyzing the catalytic role of Asp97 in the methionine aminopeptidase from Escherichia coli (2008), FEBS J., 275, 6248-6259.
[Larrabee 2008] Larrabee, J.A.; Chyun, S.A.; Volwiler, A.S. Magnetic circular dichroism study of a dicobalt(II) methionine aminopeptidase/fumagillin complex and dicobalt II-II and II-III model complexes (2008), Inorg. Chem., 47, 10499-10508.
[Chai 2008] Chai, S.C.; Wang, W.L.; Ye, Q.Z. FE(II) is the native cofactor for Escherichia coli methionine aminopeptidase (2008), J. Biol. Chem., 283, 26879-26885.
[Mitra 2009b] Mitra, S.; Sheppard, G.; Wang, J.; Bennett, B.; Holz, R.C. Analyzing the binding of Co(II)-specific inhibitors to the methionyl aminopeptidases from Escherichia coli and Pyrococcus furiosus (2009), J. Biol. Inorg. Chem., 14, 573-585.
[Wang 2008b] Wang, W.L.; Chai, S.C.; Huang, M.; He, H.Z.; Hurley, T.D.; Ye, Q.Z. Discovery of inhibitors of Escherichia coli methionine aminopeptidase with the Fe(II)-form selectivity and antibacterial activity (2008), J. Med. Chem., 51, 6110-6120.
[Chai 2009b] Chai, S.C.; Ye, Q.Z. Metal-mediated inhibition is a viable approach for inhibiting cellular methionine aminopeptidase (2009), Bioorg. Med. Chem. Lett., 19, 6862-6864.
[Chai 2010] Chai, S.C.; Ye, Q.Z. A cell-based assay that targets methionine aminopeptidase in a physiologically relevant environment (2010), Bioorg. Med. Chem. Lett., 20, 2129-2132.
[Chai 2009c] Chai, S.; Ye, Q. Analysis of the stoichiometric metal activation of methionine aminopeptidase (2009), BMC Biochem., 10, 32.
[Xiao 2010] Xiao, Q.; Zhang, F.; Nacev, B.A.; Liu, J.O.; Pei, D. Protein N-terminal processing: substrate specificity of Escherichia coli and human methionine aminopeptidases (2010), Biochemistry, 49, 5588-5599.
[Altmeyer 2010] Altmeyer, M.A.; Marschner, A.; Schiffmann, R.; Klein, C.D. Subtype-selectivity of metal-dependent methionine aminopeptidase inhibitors (2010), Bioorg. Med. Chem. Lett., 20, 4038-4044.
[Shapiro 2011] Shapiro, A.B.; Gao, N.; Thresher, J.; Walkup, G.K.; Whiteaker, J. A high-throughput absorbance-based assay for methionine produced by methionine aminopeptidase using S-adenosyl-L-methionine synthetase (2011), J. Biomol. Screen., 16, 494-505.
[Rose 2015] Rose, J.A.; Lahiri, S.D.; McKinney, D.C.; Albert, R.; Morningstar, M.L.; Shapiro, A.B.; Fisher, S.L.; Fleming, P.R. Novel broad-spectrum inhibitors of bacterial methionine aminopeptidase (2015), Bioorg. Med. Chem. Lett., 25, 3301-3306 .